Meclofenoxate
Rattus norvegicus, Comparative Toxicogenomics Database, MeSH D002504

Interactions in context:
- Meclofenoxate inhibits the reaction [Aluminum results in decreased activity of HK1 protein] (PMID 16969689)
